Organism: Mus musculus
Source: miRTarBase
Content: experimentally tested microRNA to target interactions; genes are those of the organism named

Repressed targets with strong evidence (3):
- Glrb (glycine receptor, beta subunit): Luciferase reporter assay, Western blot; PMID 27165289
- Vcan (versican): Immunohistochemistry, Luciferase reporter assay, qRT-PCR, Western blot (site GGTTTGGATTTTTGGACCACC, GGTTTGGATTTTTGGAGGTCC); PMID 24594381
- Ctnnb1 (catenin beta 1): Immunohistochemistry, Luciferase reporter assay, qRT-PCR, Western blot (site TTCTGATTTCTAAGAACCGAG); PMID 24594381

microRNA: mmu-miR-203-5p
